# Cortistatin-17
KEGG compound C16024

Properties:
Sequence: Asp Arg Met Pro Cys Arg Asn Phe Phe Trp Lys Thr Phe Ser Ser Cys Lys (Disulfide bridge: 5-16)
Type: Peptide
Organism: Homo sapiens

Classification:
Bioactive peptides > Hypothalamic hormones > Growth hormone-releasing hormone / Somatostatin

Cross-references:
PubChem: 47205335
NIKKAJI: J2.802.616A
